# C2c-C5a:N2b+*-*+O5a:C1b+C6a-C1b+C6a
KEGG reaction class RC02150 (atom-type changes at the reaction centre, the different atoms and the matched atoms)

[Substrate-product pairs]
2-Oxoglutarate / Isoniazid alpha-ketoglutaric acid

[Reactions]
Isoniazid + 2-Oxoglutarate <=> Isoniazid alpha-ketoglutaric acid + H2O (R08254)
